Regulated entity: POU4F2
Type: protein
Organism: Homo sapiens
Identifier: Q12837
Protein name: POU domain, class 4, transcription factor 2

Curated causal relations that act on it:
1. ATOH7 (Transcription factor ATOH7) increases the expression of POU4F2 by transcriptional regulation.
  Evidence (PMID 11172005; Homo sapiens, HEK-293T cell): Thus, these data suggest that the expression of Brn3b can be activated directly by Math5 and that it is also subject to positive feedback regulation by Brn3 proteins.